MNXR117062: reaction in the MetaNetX namespace

Reaction: CMP + H(+) + a 1-phosphatidyl-1D-myo-inositol 3-phosphate = 1D-myo-inositol 3-phosphate + a CDP-diacylglycerol
Mass and charge balanced.
Compounds:
- CMP (MNXM1103302; chebi:60377), C9H12N3O8P, charge -2, SMILES NC1=NC(=O)N([C@@H]2O[C@H](COP(=O)([O-])[O-])[C@@H](O)[C@H]2O)C=C1
- H(+) (MNXM1; mnx:PROTON), H, charge 1, SMILES [H+]
- a 1-phosphatidyl-1D-myo-inositol 3-phosphate (MNXM726040; metacycM:CPD-177), C11H15O16P2*2, charge -3, SMILES [*]C(=O)OC[C@H](COP(=O)([O-])O[C@@H]1[C@H](O)[C@H](OP(=O)([O-])[O-])[C@@H](O)[C@H](O)[C@H]1O)OC([*])=O
- 1D-myo-inositol 3-phosphate (MNXM1364686; chebi:58401), C6H11O9P, charge -2, SMILES O=P([O-])([O-])O[C@@H]1[C@@H](O)[C@H](O)[C@@H](O)[C@H](O)[C@@H]1O
- a CDP-diacylglycerol (MNXM732254; metacycM:CDPDIACYLGLYCEROL), C14H17N3O15P2*2, charge -2, SMILES [*]C(=O)OC[C@H](COP(=O)([O-])OP(=O)([O-])OC[C@H]1O[C@@H](N2C=CC(N)=NC2=O)[C@H](O)[C@@H]1O)OC([*])=O
EC numbers: 2.7.8

The same reaction in each source database:
- MetaCyc RXN-11639: 1D-myo-inositol 3-monophosphate + a CDP-diacylglycerol => a 1-phosphatidyl-1D-myo-inositol 3-phosphate + CMP + H+
